Complex: SWI/SNF ATP-dependent chromatin remodeling complex, ACTL6B-ARID1A-SMARCA2 variant
Organism: Homo sapiens
Complex Portal accession: CPX-1207
Also called: mammalian SWI/SNF complex; BAF ATP-dependent chromatin remodeling complex; SWI/SNF ATP-dependent chromatin remodelling complex; Brahma complex; SWI/SNF complex; SWItch/Sucrose Non-Fermentable complex; BAF complex; BRG1-associated factors complex; BRM-associated factors complex; mSWI/SNF complex; SWI/SNF-A complex

An ATP-dependent chromatin remodeling complex which is recruited to tissue- and lineage-specific promoters and enhancers of target genes and then alters chromatin structure. The precise process is undefined but the complex appears to reduce the superhelicity of the promoter region DNA around nucleosomes and may produce short DNA loops that are detached from the the nucleosomes, enabling access to the promoter region for a range of transcription factors and the pre-initiation complex (PIC). The complex also plays a role in double-strand break and nucleotide excision repair mechanisms and in the decatenation of newly replicated sister chromatids, a requirement for proper chromosome segregation during mitosis. Also targeted to chromatin by phosphatidylinositol-4,5-bisphosphate which promotes the complex binding to actin filaments. The complex additionally interacts with a range of nuclear receptors and the vitamin D receptor (VDR, P11473) via SMARCD subunits. Regulates cell differentiation in several lineages, such as T cells and myocytes, and specific variants exist in embryonic stem cells (esBAF) and neuronal progenitor cells (npBAF). Acts as transcriptional repressor of neuronal genes in non-neuronal cells by interacting with the REST repressor complex and histone deacetylases (HDACs). In this variant of the complex transcriptional repression is probably driven by the presence of the ARID1A subunit. The SWI/SNF complexes have been reported as consisting of 8 to 14 subunits. It is likely that the two ATPases, SMARCA2/BRM (this complex) and SMARCA4/BRG1 (CPX-1209) do not co-occur in the same complex. SMARCD1 (BAF60A) and SMARCD2 (BAF60B) also may not co-occur. The following proteins may be associated with SWI/SNF (BAF) complex variants, with one or more from each family present in any given complex: DPF2/BAF45D (Q92785), BRD9 (Q9H8M2), SS18 (Q15532), BCL11A (Q9H165), BCL11B (Q9C0K0), BCL7A (Q4VC05), BCL7B (Q9BQE9), BCL7C (Q8WUZ0). Mutations in several subunits affect tissue and developmental processes such as nervous system and cardiac development and maintenance of pluripotency resulting in tumorigenesis or the development of intellectual disorders.

Properties: MW approximately 2 MDa. May contain 2 instances of each subunit as calculated total MW for all subunits is approximately 1 MDa. While the complex is recruited to chromatin by lineage-specific transcription factors it also binds directly to the DNA via several of its subunits, such as ARID1A, SMARCB1 and SMARCE1. SMARCE1 also has DNA binding-bending activity.

Gene Ontology: regulation of G1/S transition of mitotic cell cycle (GO:2000045); positive regulation of double-strand break repair (GO:2000781); regulation of nucleotide-excision repair (GO:2000819); brahma complex (GO:0035060); chromatin remodeling (GO:0006338); double-stranded DNA binding (GO:0003690); ATPase activity (GO:0016887); chromatin (GO:0000785); regulation of mitotic metaphase/anaphase transition (GO:0030071); ATP binding (GO:0005524); DNA binding, bending (GO:0008301); phosphatidylinositol-4,5-bisphosphate binding (GO:0005546); positive regulation of cell differentiation (GO:0045597); positive regulation of T cell differentiation (GO:0045582); regulation of transcription from RNA polymerase II promoter (GO:0006357); regulation of G0 to G1 transition (GO:0070316); positive regulation of myoblast differentiation (GO:0045663); ATPase-dependent chromatin remodeler activity (GO:0140658)

Components:
ARID1A (AT-rich interactive domain-containing protein 1A, UniProt O14497)
ACTL6B (Actin-like protein 6B, UniProt O94805)
SMARCA2 (SWI/SNF-related matrix-associated actin-dependent regulator of chromatin subfamily A member 2, UniProt P51531)
ACTB (Actin, cytoplasmic 1, UniProt P60709)
SMARCB1 (SWI/SNF-related matrix-associated actin-dependent regulator of chromatin subfamily B member 1, UniProt Q12824)
SMARCD3 (SWI/SNF-related matrix-associated actin-dependent regulator of chromatin subfamily D member 3, UniProt Q6STE5)
SMARCC2 (SWI/SNF complex subunit SMARCC2, UniProt Q8TAQ2)
SMARCC1 (SWI/SNF complex subunit SMARCC1, UniProt Q92922)
SMARCD2 (SWI/SNF-related matrix-associated actin-dependent regulator of chromatin subfamily D member 2, UniProt Q92925)
SMARCE1 (SWI/SNF-related matrix-associated actin-dependent regulator of chromatin subfamily E member 1, UniProt Q969G3)
SMARCD1 (SWI/SNF-related matrix-associated actin-dependent regulator of chromatin subfamily D member 1, UniProt Q96GM5)

Disease: Coffin-Siris syndrome (CSS) [MONDO:0015452]: a rare congenital multi-systemic genetic disorder characterized by aplasia or hypoplasia of the distal phalanx or nail of the fifth digit, developmental delay, intellectual disability, coarse facial features, and other variable clinical manifestations.; Intellectual disability-sparse hair-brachydactyly syndrome [MONDO:0011053]: a very rare condition of unknown etiology consisting of short stature, hypotrichosis, brachydactyly with cone-shaped epiphyses, epilepsy and severe mental delay. After the initial delineation of this syndrome by Nicolaides and Baraitser in 1993, only five more patients were published in the literature up to now.; Cancer [MONDO:0004992]: a variety of mutations in several subunits can cause a wide range of cancers. Mutations in the BGM homologue BRG1 (P51532) are particularly linked to tumorigenesis.
EC: 3.6.4
PDB structures: 5gjk
Evidence: biological system reconstruction evidence based on inference from background scientific knowledge used in manual assertion (ECO:0005547)
References: PMID 11790558, PMID 18809673, PMID 23644491, PMID 11073988, PMID 9843504, PMID 28408647, PMID 10884406, PMID 9845365, PMID 12620226